8-(4-chlorophenylthio)-2'-O-methyladenosine-3',5'-monophosphate acetoxymethyl ester
Rattus norvegicus, Comparative Toxicogenomics Database, MeSH C555650

Effects on cell and tissue processes:
- 8-(4-chlorophenylthio)-2'-O-methyladenosine-3',5'-monophosphate acetoxymethyl ester promotes the reaction [Guanosine Triphosphate results in increased action potential], in Ganglia, Spinal, Neurons, Cells, Cultured (PMID 26596174)
- 8-(4-chlorophenylthio)-2'-O-methyladenosine-3',5'-monophosphate acetoxymethyl ester results in increased action potential, in Ganglia, Spinal, Neurons, Cells, Cultured (PMID 26596174)
